Organism: Mus musculus
Source: TRRUST v2
Content: regulatory links found by sentence-based text mining and checked by hand

Targets, direction not stated (1):
- Foxc1 (forkhead box C1): PMID 19782461

Transcription factor: Il10 (interleukin 10)
